Organism: Mus musculus
Source: TRRUST v2
Content: regulatory links found by sentence-based text mining and checked by hand

Repressed targets (3):
- Acta2 (actin alpha 2, smooth muscle, aorta): PMID 15886193
- Mylk (myosin, light polypeptide kinase): PMID 15886193
- Tagln (transgelin): PMID 15886193

Transcription factor: Hoxb8 (homeobox B8)
